glucosylglycerate biosynthesis II (MetaCyc pathway; reactions matched in BKMS-react)

- glucosylglycerate synthase (EC 2.4.1.268): ADP-glucose + D-glycerate = 2-O-(alpha-D-glucopyranosyl)-D-glycerate + ADP
   note: natural substrates
   ids: MetaCyc RXN-12028; BRENDA BR49465,BS410706
Gene names in square brackets are Swiss-Prot proteins with that EC number.